Phenobarbital
Gallus gallus, Comparative Toxicogenomics Database, MeSH D010634

Phenobarbital results in increased expression of protein:
- ALAS1, HMOX1 (PMID 2759551)
- CYP2C18, CYP2C23A (PMID 16714371)

Phenobarbital results in increased expression of mRNA:
- ALAS1, CYP2C18, CYP2C23A (PMID 15629111)

Phenobarbital results in decreased expression of mRNA:
- CYP7A1, HNF4A (PMID 15629111)

Interactions in context:
- ferric nitrilotriacetate promotes the reaction [Phenobarbital results in increased expression of ALAS1 protein] (PMID 2759551)
- sodium arsenite inhibits the reaction [Phenobarbital results in increased expression of and results in increased activity of CYP2C23A protein] (PMID 11042089)
- ferric nitrilotriacetate promotes the reaction [Phenobarbital results in increased expression of HMOX1 protein] (PMID 2759551)

Effects on cell and tissue processes:
- ferric nitrilotriacetate promotes the reaction [Phenobarbital results in increased porphyrin-containing compound biosynthetic process], in Hepatocytes, Cells, Cultured (PMID 2759551)
- ferric nitrilotriacetate promotes the reaction [[Phenobarbital results in increased porphyrin-containing compound biosynthetic process] which results in increased abundance of Uroporphyrins], in Hepatocytes, Cells, Cultured (PMID 2759551)
- Phenobarbital results in increased porphyrin-containing compound biosynthetic process, in Hepatocytes, Cells, Cultured (PMID 2759551)
- Phenobarbital results in increased porphyrin-containing compound biosynthetic process, in Embryo, Nonmammalian, Hepatocytes, Cells, Cultured (PMID 6525176)
- [Phenobarbital results in increased porphyrin-containing compound biosynthetic process] which results in increased abundance of Coproporphyrins, in Hepatocytes, Cells, Cultured (PMID 2759551)
- [Phenobarbital results in increased porphyrin-containing compound biosynthetic process] which results in increased abundance of Uroporphyrins, in Hepatocytes, Cells, Cultured (PMID 2759551)
- [Phenobarbital results in increased porphyrin-containing compound biosynthetic process] which results in increased abundance of Uroporphyrins, in Embryo, Nonmammalian, Hepatocytes, Cells, Cultured (PMID 6525176)
